MNXR166172: reaction in the MetaNetX namespace

Reaction: N(6),N(6)-dimethyl-L-lysyl-[histone] (MNXM1091187) + S-adenosyl-L-methionine (MNXM1363767) = N(6),N(6),N(6)-trimethyl-L-lysyl-[histone] (MNXM1091188) + S-adenosyl-L-homocysteine (MNXM1102167)
Not balanced or not checked.
Compounds:
- N(6),N(6)-dimethyl-L-lysyl-[histone] (MNXM1091187; rheaG:15914)
- S-adenosyl-L-methionine (MNXM1363767; chebi:59789), C15H23N6O5S, charge 1, SMILES C[S+](CC[C@H]([NH3+])C(=O)[O-])C[C@H]1O[C@@H](N2C=NC3=C2N=CN=C3N)[C@H](O)[C@@H]1O
- N(6),N(6),N(6)-trimethyl-L-lysyl-[histone] (MNXM1091188; rheaG:15915)
- S-adenosyl-L-homocysteine (MNXM1102167; chebi:57856), C14H20N6O5S, charge 0, SMILES NC1=NC=NC2=C1N=CN2[C@@H]1O[C@H](CSCC[C@H]([NH3+])C(=O)[O-])[C@@H](O)[C@H]1O

The same reaction in each source database:
- Rhea 21840: N(6),N(6)-dimethyl-L-lysyl-[histone] + S-adenosyl-L-methionine = N(6),N(6),N(6)-trimethyl-L-lysyl-[histone] + S-adenosyl-L-homocysteine + H(+)
